# Aminoparathion + H2O <=> Diethylthiophosphoric acid + 4-Hydroxyaniline
KEGG reaction R05485

Equation:
Aminoparathion + H2O <=> Diethylthiophosphoric acid + 4-Hydroxyaniline

Compounds:
- H2O (C00001, H2O)
- 4-Hydroxyaniline (C02372, C6H7NO)
- Aminoparathion (C06605, C10H16NO3PS)
- Diethylthiophosphoric acid (C06607, C4H11O3PS)

Substrate-product pairs:
- 4-Hydroxyaniline / Aminoparathion (RC01374)
- Aminoparathion / Diethylthiophosphoric acid (RC01375)

Pathways:
- Aminobenzoate degradation (map00627)
- Microbial metabolism in diverse environments (map01120)
